Plant Extracts
Mesocricetus auratus, Comparative Toxicogenomics Database, MeSH D010936

Plant Extracts results in increased expression of mRNA:
- PPARA (PMID 24342243)

Plant Extracts results in decreased expression of mRNA modified form:
- SREBF1 (PMID 24342243)

Effects on cell and tissue processes:
- Plant Extracts inhibits the reaction [Dietary Fats affects cholesterol homeostasis], in Plasma (PMID 24342243)
- Plant Extracts inhibits the reaction [Dietary Fats affects fatty acid homeostasis], in Plasma (PMID 24342243)
- Plant Extracts inhibits the reaction [Dietary Fats affects lipid homeostasis], in Liver (PMID 24342243)
- Plant Extracts affects negative regulation of SREBP signaling pathway (PMID 24342243)
- Plant Extracts affects positive regulation of fatty acid beta-oxidation (PMID 24342243)
- Plant Extracts inhibits the reaction [Dietary Fats affects response to insulin] (PMID 24342243)
- Plant Extracts inhibits the reaction [Dietary Fats affects triglyceride homeostasis], in Plasma (PMID 24342243)
